Class: enzyme

Ligands:
1. Approved drug: cilastatin (inhibitor, inhibition, non-selective; pKi 6.0; unknown; PMID 3495664)

Target: Dipeptidase 1
Family: Leukotriene and lipoxin metabolism; M19: Membrane dipeptidase
Genes: human DPEP1; mouse Dpep1; rat Dpep1